Efhc1 (MGI:MGI:1919127)
GO-CAM causal activity model. Organism: Mus musculus.

Other statements:
- Efhc1 (located in cilium) [direct assay: PMID 15670853]